Organism: Vibrio vulnificus CMCP6
Source: RegPrecise 3
Regulator type: Transcription factor
Regulation mode: repressor
Size: 5 genes in 5 operons
Method: comparative genomics reconstruction; positions are relative to the first gene's start codon

Regulated operons:
Operon fadL
  Site: AGAGCACAACTGTTTGCT at -216 (score 4.7)
  fadL (VV1_1971): Long-chain fatty acid transport protein
Operon fabA
  Site: AGCGTACACCTGTTCACT at -53 (score 5.7)
  fabA (VV1_2629): 3-hydroxydecanoyl-[acyl-carrier-protein] dehydratase (EC 4.2.1.60)
Operon hyIII
  Site: AGCTTACACGTGTAAGCT at -70 (score 6.2)
  hyIII (VV1_1043): COG1272: Predicted membrane protein hemolysin III homolog
Operon lcfH
  Site: AGCTTACATGTGTAAGCC at -31 (score 5.4)
  lcfH (VV1_0649): putative long-chain-fatty-acid--CoA ligase (EC 6.2.1.3)
Operon OLE1
  Sites: GACTTACACCTGTTCGCT at -135 (score 5.4); AGCGTACAACTGTTCGCT at -109 (score 6.3)
  OLE1 (VV20069): Fatty acid desaturase (EC 1.14.19.1)

Regulon: FabR regulon
Biological process: Fatty acid biosynthesis
Effector: Unsaturated acyl-ACP; Unsaturated acyl-CoA
Regulator family: TetR
Regulator locus tag: VV1_1169
Regulog: FabR - Vibrionales
